Malate dehydrogenase [NADP], chloroplastic (At5g58330, UniProt Q8H1E2)

Organism: Arabidopsis thaliana
EC: 1.1.1.82

Function:
The chloroplastic, NADP-dependent form is essential for the photosynthesis C4 cycle, which allows plants to circumvent the problem of photorespiration. In C4 plants, NADP-MDH activity acts to convert oxaloacetate to malate in chloroplasts of mesophyll cells for transport to the bundle sheath cells (Probable). Plays an essential role in the regulation of catalase activity and the accumulation of a hydrogen peroxide-dependent signal by transmitting the redox state of the chloroplast to other cell compartments (PubMed:24591715).

Reactions catalysed:
Oxaloacetate + NADPH + Hydrogen Ion => Malate  + NADP